An investigation of the correlation between the S-glutathionylated GAPDH levels in blood and Alzheimer’s disease progression
An investigation of the correlation between the S-glutathionylated GAPDH levels in blood and Alzheimer’s disease progression. Chen Wei Tsai, et al. PLoS One. 2020;15(5):e0233289. PMC7259681, Fig 4

. Novel pathway through which the release of blood S-glutathionylated GAPDH from apoptotic neurons reflects the extent of neuronal apoptosis in AD brains.
